Organism: Thermus thermophilus (strain ATCC BAA-163 / DSM 7039 / HB27)

Member: tRNA (guanine-N(7)-)-methyltransferase, gene trmB (TT_C1255), UniProt Q72I77, EC 2.1.1.33
  guanosine(46) in tRNA + S-adenosyl-L-methionine = N(7)-methylguanosine(46) in tRNA + S-adenosyl-L-homocysteine [RHEA:42708]
  Function: Catalyzes the formation of N(7)-methylguanine at position 46 (m7G46) in tRNA.
  Evidence for the pathway: by sequence model

Pathway: N(7)-methylguanine-tRNA biosynthesis (trna modification) in Thermus thermophilus (strain ATCC BAA-163 / DSM 7039 / HB27).
